A KEGG ortholog group

## Diseases
Hypertrophic cardiomyopathy (H00292)

## Functional classification
KEGG Orthology (KO) > Brite Hierarchies > Protein families: signaling and cellular processes > Cytoskeleton proteins
Cytoskeleton proteins > Eukaryotic cytoskeleton proteins > Actin filaments / Microfilaments > Actin-binding proteins > Formins

This ortholog is FH1/FH2 domain-containing protein 3.
KEGG ortholog K23939
Symbol: FHOD3, FHOS2

## Genes in model organisms
Homo sapiens (human): FHOD3
Mus musculus (house mouse): Fhod3
Drosophila melanogaster (fruit fly): Fhos
Caenorhabditis elegans (nematode): fhod-1
Rattus norvegicus (rat): Fhod3
Danio rerio (zebrafish): fhod3a, fhod3b

## References
Kanaya H et al. Fhos2, a novel formin-related actin-organizing protein, probably associates with the nestin intermediate filament. Genes Cells 10:665-78 (2005) PMID:15966898
